# RNF144B
Organism: Homo sapiens
Identifier: Q7Z419
Protein name: E3 ubiquitin-protein ligase RNF144B

Regulation collected from pathway and interaction resources:
BIRC6+RPS27A complex activates RNF144B [SIGNOR; PMID 34199813]
BIRC6+UBA52 complex activates RNF144B [SIGNOR; PMID 34199813]
BIRC6+UBB complex activates RNF144B [SIGNOR; PMID 34199813]
BIRC6+UBC complex activates RNF144B [SIGNOR; PMID 34199813]
CREB1 (Cyclic AMP-responsive element-binding protein 1) activates RNF144B [SPIKE; PMID 20864035]
RPS27A+UBE2A complex activates RNF144B [SIGNOR; PMID 34199813]
RPS27A+UBE2B complex activates RNF144B [SIGNOR; PMID 34199813]
RPS27A+UBE2C complex activates RNF144B [SIGNOR; PMID 34199813]
RPS27A+UBE2D1 complex activates RNF144B [SIGNOR; PMID 34199813]
RPS27A+UBE2D2 complex activates RNF144B [SIGNOR; PMID 34199813]
RPS27A+UBE2D3 complex activates RNF144B [SIGNOR; PMID 34199813]
RPS27A+UBE2D4 complex activates RNF144B [SIGNOR; PMID 34199813]
RPS27A+UBE2E1 complex activates RNF144B [SIGNOR; PMID 34199813]
RPS27A+UBE2E2 complex activates RNF144B [SIGNOR; PMID 34199813]
RPS27A+UBE2E3 complex activates RNF144B [SIGNOR; PMID 34199813]
RPS27A+UBE2G1 complex activates RNF144B [SIGNOR; PMID 34199813]
RPS27A+UBE2G2 complex activates RNF144B [SIGNOR; PMID 34199813]
RPS27A+UBE2H complex activates RNF144B [SIGNOR; PMID 34199813]
RPS27A+UBE2I complex activates RNF144B [SIGNOR; PMID 34199813]
RPS27A+UBE2J1 complex activates RNF144B [SIGNOR; PMID 34199813]
RPS27A+UBE2J2 complex activates RNF144B [SIGNOR; PMID 34199813]
RPS27A+UBE2K complex activates RNF144B [SIGNOR; PMID 34199813]
RPS27A+UBE2L3 complex activates RNF144B [SIGNOR; PMID 34199813]
RPS27A+UBE2L5 complex activates RNF144B [SIGNOR; PMID 34199813]
RPS27A+UBE2L6 complex activates RNF144B [SIGNOR; PMID 34199813]
RPS27A+UBE2M complex activates RNF144B [SIGNOR; PMID 34199813]
RPS27A+UBE2N complex activates RNF144B [SIGNOR; PMID 34199813]
RPS27A+UBE2NL complex activates RNF144B [SIGNOR; PMID 34199813]
RPS27A+UBE2Q1 complex activates RNF144B [SIGNOR; PMID 34199813]
RPS27A+UBE2Q2 complex activates RNF144B [SIGNOR; PMID 34199813]
RPS27A+UBE2R2 complex activates RNF144B [SIGNOR; PMID 34199813]
RPS27A+UBE2S complex activates RNF144B [SIGNOR; PMID 34199813]
RPS27A+UBE2T complex activates RNF144B [SIGNOR; PMID 34199813]
RPS27A+UBE2U complex activates RNF144B [SIGNOR; PMID 34199813]
RPS27A+UBE2V1 complex activates RNF144B [SIGNOR; PMID 34199813]
RPS27A+UBE2V2 complex activates RNF144B [SIGNOR; PMID 34199813]
RPS27A+UBE2W complex activates RNF144B [SIGNOR; PMID 34199813]
RPS27A+UBE2Z complex activates RNF144B [SIGNOR; PMID 34199813]
TP53 (Cellular tumor antigen p53) activates RNF144B [SPIKE, Wang; PMID 18431400]
UBA52+UBE2A complex activates RNF144B [SIGNOR; PMID 34199813]
UBA52+UBE2B complex activates RNF144B [SIGNOR; PMID 34199813]
UBA52+UBE2C complex activates RNF144B [SIGNOR; PMID 34199813]
UBA52+UBE2D1 complex activates RNF144B [SIGNOR; PMID 34199813]
UBA52+UBE2D2 complex activates RNF144B [SIGNOR; PMID 34199813]
UBA52+UBE2D3 complex activates RNF144B [SIGNOR; PMID 34199813]
UBA52+UBE2D4 complex activates RNF144B [SIGNOR; PMID 34199813]
UBA52+UBE2E1 complex activates RNF144B [SIGNOR; PMID 34199813]
UBA52+UBE2E2 complex activates RNF144B [SIGNOR; PMID 34199813]
UBA52+UBE2E3 complex activates RNF144B [SIGNOR; PMID 34199813]
UBA52+UBE2G1 complex activates RNF144B [SIGNOR; PMID 34199813]
UBA52+UBE2G2 complex activates RNF144B [SIGNOR; PMID 34199813]
UBA52+UBE2H complex activates RNF144B [SIGNOR; PMID 34199813]
UBA52+UBE2I complex activates RNF144B [SIGNOR; PMID 34199813]
UBA52+UBE2J1 complex activates RNF144B [SIGNOR; PMID 34199813]
UBA52+UBE2J2 complex activates RNF144B [SIGNOR; PMID 34199813]
UBA52+UBE2K complex activates RNF144B [SIGNOR; PMID 34199813]
UBA52+UBE2L3 complex activates RNF144B [SIGNOR; PMID 34199813]
UBA52+UBE2L5 complex activates RNF144B [SIGNOR; PMID 34199813]
UBA52+UBE2L6 complex activates RNF144B [SIGNOR; PMID 34199813]
UBA52+UBE2M complex activates RNF144B [SIGNOR; PMID 34199813]
UBA52+UBE2N complex activates RNF144B [SIGNOR; PMID 34199813]
UBA52+UBE2NL complex activates RNF144B [SIGNOR; PMID 34199813]
UBA52+UBE2Q1 complex activates RNF144B [SIGNOR; PMID 34199813]
UBA52+UBE2Q2 complex activates RNF144B [SIGNOR; PMID 34199813]
UBA52+UBE2R2 complex activates RNF144B [SIGNOR; PMID 34199813]
UBA52+UBE2S complex activates RNF144B [SIGNOR; PMID 34199813]
UBA52+UBE2T complex activates RNF144B [SIGNOR; PMID 34199813]
UBA52+UBE2U complex activates RNF144B [SIGNOR; PMID 34199813]
UBA52+UBE2V1 complex activates RNF144B [SIGNOR; PMID 34199813]
UBA52+UBE2V2 complex activates RNF144B [SIGNOR; PMID 34199813]
UBA52+UBE2W complex activates RNF144B [SIGNOR; PMID 34199813]
UBA52+UBE2Z complex activates RNF144B [SIGNOR; PMID 34199813]
UBB+UBE2A complex activates RNF144B [SIGNOR; PMID 34199813]
UBB+UBE2B complex activates RNF144B [SIGNOR; PMID 34199813]
UBB+UBE2C complex activates RNF144B [SIGNOR; PMID 34199813]
UBB+UBE2D1 complex activates RNF144B [SIGNOR; PMID 34199813]
UBB+UBE2D2 complex activates RNF144B [SIGNOR; PMID 34199813]
UBB+UBE2D3 complex activates RNF144B [SIGNOR; PMID 34199813]
UBB+UBE2D4 complex activates RNF144B [SIGNOR; PMID 34199813]
UBB+UBE2E1 complex activates RNF144B [SIGNOR; PMID 34199813]
UBB+UBE2E2 complex activates RNF144B [SIGNOR; PMID 34199813]
UBB+UBE2E3 complex activates RNF144B [SIGNOR; PMID 34199813]
UBB+UBE2G1 complex activates RNF144B [SIGNOR; PMID 34199813]
UBB+UBE2G2 complex activates RNF144B [SIGNOR; PMID 34199813]
UBB+UBE2H complex activates RNF144B [SIGNOR; PMID 34199813]
UBB+UBE2I complex activates RNF144B [SIGNOR; PMID 34199813]
UBB+UBE2J1 complex activates RNF144B [SIGNOR; PMID 34199813]
UBB+UBE2J2 complex activates RNF144B [SIGNOR; PMID 34199813]
UBB+UBE2K complex activates RNF144B [SIGNOR; PMID 34199813]
UBB+UBE2L3 complex activates RNF144B [SIGNOR; PMID 34199813]
UBB+UBE2L5 complex activates RNF144B [SIGNOR; PMID 34199813]
UBB+UBE2L6 complex activates RNF144B [SIGNOR; PMID 34199813]
UBB+UBE2M complex activates RNF144B [SIGNOR; PMID 34199813]
UBB+UBE2N complex activates RNF144B [SIGNOR; PMID 34199813]
UBB+UBE2NL complex activates RNF144B [SIGNOR; PMID 34199813]
UBB+UBE2Q1 complex activates RNF144B [SIGNOR; PMID 34199813]
UBB+UBE2Q2 complex activates RNF144B [SIGNOR; PMID 34199813]
UBB+UBE2R2 complex activates RNF144B [SIGNOR; PMID 34199813]
UBB+UBE2S complex activates RNF144B [SIGNOR; PMID 34199813]
UBB+UBE2T complex activates RNF144B [SIGNOR; PMID 34199813]
UBB+UBE2U complex activates RNF144B [SIGNOR; PMID 34199813]
UBB+UBE2V1 complex activates RNF144B [SIGNOR; PMID 34199813]
UBB+UBE2V2 complex activates RNF144B [SIGNOR; PMID 34199813]
UBB+UBE2W complex activates RNF144B [SIGNOR; PMID 34199813]
UBB+UBE2Z complex activates RNF144B [SIGNOR; PMID 34199813]
UBC+UBE2A complex activates RNF144B [SIGNOR; PMID 34199813]
UBC+UBE2B complex activates RNF144B [SIGNOR; PMID 34199813]
UBC+UBE2C complex activates RNF144B [SIGNOR; PMID 34199813]
UBC+UBE2D1 complex activates RNF144B [SIGNOR; PMID 34199813]
UBC+UBE2D2 complex activates RNF144B [SIGNOR; PMID 34199813]
UBC+UBE2D3 complex activates RNF144B [SIGNOR; PMID 34199813]
UBC+UBE2D4 complex activates RNF144B [SIGNOR; PMID 34199813]
UBC+UBE2E1 complex activates RNF144B [SIGNOR; PMID 34199813]
UBC+UBE2E2 complex activates RNF144B [SIGNOR; PMID 34199813]
UBC+UBE2E3 complex activates RNF144B [SIGNOR; PMID 34199813]
UBC+UBE2G1 complex activates RNF144B [SIGNOR; PMID 34199813]
UBC+UBE2G2 complex activates RNF144B [SIGNOR; PMID 34199813]
UBC+UBE2H complex activates RNF144B [SIGNOR; PMID 34199813]
UBC+UBE2I complex activates RNF144B [SIGNOR; PMID 34199813]
UBC+UBE2J1 complex activates RNF144B [SIGNOR; PMID 34199813]
UBC+UBE2J2 complex activates RNF144B [SIGNOR; PMID 34199813]
UBC+UBE2K complex activates RNF144B [SIGNOR; PMID 34199813]
UBC+UBE2L3 complex activates RNF144B [SIGNOR; PMID 34199813]
UBC+UBE2L5 complex activates RNF144B [SIGNOR; PMID 34199813]
UBC+UBE2L6 complex activates RNF144B [SIGNOR; PMID 34199813]
UBC+UBE2M complex activates RNF144B [SIGNOR; PMID 34199813]
UBC+UBE2N complex activates RNF144B [SIGNOR; PMID 34199813]
UBC+UBE2NL complex activates RNF144B [SIGNOR; PMID 34199813]
UBC+UBE2Q1 complex activates RNF144B [SIGNOR; PMID 34199813]
UBC+UBE2Q2 complex activates RNF144B [SIGNOR; PMID 34199813]
UBC+UBE2R2 complex activates RNF144B [SIGNOR; PMID 34199813]
UBC+UBE2S complex activates RNF144B [SIGNOR; PMID 34199813]
UBC+UBE2T complex activates RNF144B [SIGNOR; PMID 34199813]
UBC+UBE2U complex activates RNF144B [SIGNOR; PMID 34199813]
UBC+UBE2V1 complex activates RNF144B [SIGNOR; PMID 34199813]
UBC+UBE2V2 complex activates RNF144B [SIGNOR; PMID 34199813]
UBC+UBE2W complex activates RNF144B [SIGNOR; PMID 34199813]
UBC+UBE2Z complex activates RNF144B [SIGNOR; PMID 34199813]
AR (Androgen receptor) regulates transcription of RNF144B [HTRIdb; PMID 20610535]
TP53 (Cellular tumor antigen p53) induces transcription of RNF144B [DoRothEA-reviews, GEREDB, DoRothEA confidence A; PMID 12853982]
Binding partners, no direction known: UBE2L3 [HPRD, Lit-BM-17, SPIKE; PMID 16427630, 19549727]; UBE2L6 [DOMINO, HINT, HPRD, IntAct, Lit-BM-17, SPIKE; PMID 16427630, 19549727, 19690564]

Intercellular roles and location: intracellular, transmembrane, transmembrane predicted